Foxj1 (forkhead box J1)
Mus musculus, TRRUST v2

Content: regulatory links found by sentence-based text mining and checked by hand

Activated targets (1):
- Foxa1 (forkhead box A1): PMID 9096351

Targets, direction not stated (1):
- Amelx (amelogenin, X-linked): PMID 21504905
